MNXR166663: reaction in the MetaNetX namespace

Reaction: reduced [NADPH--hemoprotein reductase] + L-valine + O2 = oxidized [NADPH--hemoprotein reductase] + N-hydroxy-L-valine + H2O
Not balanced or not checked.
Compounds:
- reduced [NADPH--hemoprotein reductase] (MNXM1090405; rheaG:11964)
- L-valine (MNXM199; chebi:57762), C5H11NO2, charge 0, SMILES CC(C)[C@H]([NH3+])C(=O)[O-]
- O2 (MNXM735438; chebi:15379), O2, charge 0, SMILES O=O
- oxidized [NADPH--hemoprotein reductase] (MNXM1090406; rheaG:11965)
- N-hydroxy-L-valine (MNXM3069; chebi:61140), C5H10NO3, charge -1, SMILES CC(C)[C@H](NO)C(=O)[O-]
- H2O (WATER; mnx:WATER), H2O, charge 0, SMILES [H]O[H]

The same reaction in each source database:
- Rhea 30491: L-valine + reduced [NADPH--hemoprotein reductase] + O2 = N-hydroxy-L-valine + oxidized [NADPH--hemoprotein reductase] + H2O + 2 H(+)
